Type: chemical
Organism: Homo sapiens

Targets:
[this chemical] down-regulates the activity of PTGS2 by chemical inhibition. PMID 9083488

Regulator: meloxicam
Identifier: CHEBI:6741